# Ppapdc1a, phosphatidic acid phosphatase type 2 domain containing 1A (Mus musculus)

Lipid-related gene in the LIPID MAPS Proteome Database (LMP006461). Gene ID 381925. UniProt Q0VBU9.

Synonyms: C030048B12Rik; Gm1090
Alternate names: phosphatidate phosphatase PPAPDC1A; phosphatidic acid phosphatase type 2 domain-containing protein 1A
Map Location: 7 F3 7
EC Number: 3.1.3.4
Catalytic Activity: A 1,2-diacylglycerol 3-phosphate + H(2)O = a 1,2-diacyl-sn-glycerol + phosphate.
Enzyme Regulation: Inhibited by N-ethylmaleimide. {ECO:0000250}.
Function: Displays magnesium-independent phosphatidate phosphatase activity in vitro. Catalyzes the conversion of phosphatidic acid to diacylglycerol (By similarity). {ECO:0000250}.
Similarity: Belongs to the PA-phosphatase related phosphoesterase family. {ECO:0000305}.
Subcellular Location: Membrane {ECO:0000305}; Multi-pass membrane protein {ECO:0000305}.
Reactome pathways: Fcgamma receptor (FCGR) dependent phagocytosis; Immune System; Innate Immune System; Role of phospholipids in phagocytosis
GO function: phosphatidate phosphatase activity (IEA)
GO process: phospholipid dephosphorylation (IEA)
GO component: integral component of membrane (IEA)
Domains: Phosphatidate phosphatase PPAPDC1A/PPAPDC1B; Phosphatidic acid phosphatase type 2/haloperoxidase